Pathway figure: Suppression of PFKFB3-driven glycolysis restrains endothelial-to-mesenchymal transition and fibrotic response
Paper: Suppression of PFKFB3-driven glycolysis restrains endothelial-to-mesenchymal transition and fibrotic response. Hao Zeng, et al. Signal Transduct Target Ther. 2022;7:303. PMC9433407, F9
Text mining of the figure suggests these Homo sapiens genes: PFKFB3, PGD, G6PD, F2, SLC25A11, IDH1, IDH2, SLC25A1, FES

Caption: Schematic depicting the molecular mechanism through which SAC restrains EndoMT via suppression of PFKFB3. EndoMT is characterized by increased expression of PFKFB3 that drives abnormal glycolysis and hijacks glucose flux from pentose phosphate pathway (PPP) to compromise cytoplasmic NADPH production. Efflux of mitochondrial NADPH through isocitrate/α-KG shuttle replenishes cytoplasmic NADPH pool but meanwhile impairs mitochondrial respiration by hampering mitochondrial Fe-S cluster protein biosynthesis. SAC disrupts PFKFB3 stability by accelerating its degradation and thus maintains endothelial metabolic homeostasis, underlying its anti-EndoMT effects
